Automatic matches of the figure's words to Homo sapiens gene names (unchecked): MB, AHR, BAD, BAX, MCL1

Caption: ROS-dependent and -independent apoptosis induced by particulate pollutants. Particulate matter (PM) or their compounds (PAHs and metals) provoke apoptotic cell death through ROS-dependent (pink zone) or ROS-independent (blue zone) pathways. Actually, particulate pollutants are considered as potent ROS generators from organic (i.e., PAHs) or metallic compounds (1) and leading to oxidative stress as the result of the unbalance between ROS production and activation of antioxidant defenses. Senft et al. demonstrated that AhR activation might regulate the mitochondrial respiratory chain function and induce production of O2∙− and H2O2 from mitochondria ([], (2)). As a consequence of oxidative stress, mitochondria are harmed by ROS that are responsible for damage of mitochondrial DNA (3), mitochondrial lipid peroxidation, and opening of PTP complex (PTP open. (4)). Mitochondrial membrane permeabilization (MMP) and PTP opening might also be a direct effect of diesel particles on isolated mitochondria ([], (5)). As an additional pathway of the ROS-dependant apoptosis induced by air pollutants, the apoptogenic activity of AIF might be enhanced by xenobiotics, air pollutants, or their ROS derivatives (6). Some other ROS-independent signaling pathways have been identified such as the upregulation of proapoptotic proteins and/or the repression of prosurvival Bcl-2 family proteins (7). Recent publications also demonstrated a new mechanism of apoptosis triggered by PAHs through alterations of lipid rafts' composition and remodeling of the plasma membrane (8). Illustrations carried out thanks to Servier Medical Art.
Paper: Health and Cellular Impacts of Air Pollutants: From Cytoprotection to Cytotoxicity. Karine Andreau, et al. Biochem Res Int. 2012;2012:493894. PMC3328890, F1
Pathway figure: ROS-dependent and -independent apoptosis induced by particulate pollutants
